MAMI (cpd25488) in ModelSEED biochemistry

formula C10H13N2, charge 1, mass 160.0; SMILES C[NH2+]Cc1c[nH]c2ccccc12; InChIKey BIFJNBXQXNWYOL-UHFFFAOYSA-O

Synonyms: (1H-indol-3-yl)-N-methylmethanamine; (1H-indol-3-yl)-N-methylmethanaminium; (indol-3-yl)-N-methylmethanamine(1+); N-methyl-3-aminomethylindole; N-methyl-3-aminomethylindole(1+)

MetaCyc CPD-8914; ChEBI 136515

Formed in:
- S-Adenosyl-L-methionine + 3-aminomethylindole <=> S-Adenosyl-homocysteine + H+ + MAMI (rxn25071, EC 2.1.1.-)
Consumed in:
- S-Adenosyl-L-methionine + MAMI => S-Adenosyl-homocysteine + H+ + Gramine (rxn25072, EC 2.1.1.-)